Relations of Homo sapiens C1orf43 in Comparative Toxicogenomics Database, through Pathway Commons

C1orf43 is affected by FR900359 [PMID 37730182].